Curated chemical-gene interactions, Comparative Toxicogenomics Database (part 6 of 8)
Organism: Homo sapiens

- the compound inhibits the reaction [Hypochlorous Acid results in increased activity of SOD1 protein] (PMID 36924976)
- the compound inhibits the reaction [quinocetone results in decreased activity of SOD1 protein] (PMID 25996037)
- the compound analog inhibits the reaction [[Sodium Cholate co-treated with Deoxycholic Acid co-treated with Glycocholic Acid co-treated with Taurocholic Acid] results in decreased expression of and results in decreased activity of SOD2 protein] (PMID 22316666)
- the compound analog inhibits the reaction [[Sodium Cholate co-treated with Deoxycholic Acid co-treated with Glycocholic Acid co-treated with Taurocholic Acid] results in increased expression of and results in decreased activity of SOD2 protein] (PMID 22316666)
- the compound analog promotes the reaction [[Sodium Cholate co-treated with Deoxycholic Acid co-treated with Glycocholic Acid co-treated with Taurocholic Acid] results in increased expression of SOD2 protein] (PMID 22316666)
- the compound inhibits the reaction [Hydrogen Peroxide results in decreased expression of SOD2 mRNA] (PMID 31521693)
- the compound inhibits the reaction [Oxygen deficiency results in increased expression of SOD2 protein] (PMID 23452621)
- the compound promotes the reaction [sodium arsenite results in decreased expression of SOD2 protein] (PMID 34758851)
- [the compound co-treated with Resveratrol] results in increased expression of SOX9 protein (PMID 19889203)
- 4-phenylbutyric acid inhibits the reaction [the compound results in decreased expression of SQSTM1 protein] (PMID 36640941)
- the compound inhibits the reaction [4,6-dimorpholino-N-(4-nitrophenyl)-1,3,5-triazin-2-amine results in increased phosphorylation of SQSTM1 protein] (PMID 36640941)
- the compound inhibits the reaction [Sirolimus results in decreased expression of SQSTM1 protein] (PMID 36640941)
- the compound inhibits the reaction [Tunicamycin results in decreased expression of SQSTM1 protein] (PMID 36640941)
- the compound promotes the reaction [sodium arsenite results in increased expression of SQSTM1 protein] (PMID 34758851)
- [the compound binds to 4-bis(2-chloroethyl)aminobenzaldehyde] which results in decreased activity of SRC protein (PMID 33617879)
- Arsenic Trioxide promotes the reaction [the compound results in decreased expression of STAT3 protein] (PMID 36352148)
- Bortezomib promotes the reaction [the compound results in decreased phosphorylation of STAT3 protein] (PMID 19383353)
- the compound inhibits the reaction [TNF protein results in increased phosphorylation of STAT3 protein] (PMID 17666914)
- the compound inhibits the reaction [Trichloroethylene results in increased phosphorylation of STAT3 protein] (PMID 34233590)
- the compound inhibits the reaction [Oxygen deficiency results in increased expression of TBK1 mRNA] (PMID 23452621)
- [the compound co-treated with sodium arsenite] promotes the reaction TFEB protein (PMID 34758851)
- the compound inhibits the reaction [1-Methyl-4-phenylpyridinium results in decreased expression of TH protein] (PMID 30463061)
- the compound inhibits the reaction [Oxygen deficiency results in increased expression of TICAM1 mRNA] (PMID 23452621)
- the compound inhibits the reaction [Oxygen deficiency results in increased expression of TICAM2 mRNA] (PMID 23452621)
- the compound inhibits the reaction [Oxygen deficiency results in increased expression of TLR1 mRNA] (PMID 23452621)
- the compound inhibits the reaction [Oxygen deficiency results in increased expression of TLR2 mRNA] (PMID 23452621)
- the compound inhibits the reaction [bisphenol A results in increased expression of TNF mRNA] (PMID 29793316)
- the compound inhibits the reaction [bisphenol A results in increased expression of TNF protein] (PMID 29793316)
- the compound inhibits the reaction [Lipopolysaccharides results in increased secretion of TNF protein] (PMID 18357586)
- the compound inhibits the reaction [malondialdehyde-low density lipoprotein, human results in increased expression of TNF protein] (PMID 33952798)
- the compound inhibits the reaction [nickel chloride results in increased expression of TNF protein] (PMID 30016632)
- the compound inhibits the reaction [Oxygen deficiency results in increased expression of TNF protein] (PMID 23452621)
- the compound inhibits the reaction [TNF protein promotes the reaction [Shiga Toxin binds to globotriaosylceramide]] (PMID 16819191)
- the compound inhibits the reaction [TNF protein results in decreased expression of TNF mRNA] (PMID 17273796, 17273796)
- the compound inhibits the reaction [TNF protein results in increased expression of TNFRSF1A mRNA] (PMID 17666914)
- the compound inhibits the reaction [TNF protein results in increased expression of TNFRSF1A protein] (PMID 17666914)
- the compound inhibits the reaction [TNF protein results in increased expression of TNFRSF1B mRNA] (PMID 17666914)
- the compound inhibits the reaction [TNF protein results in increased expression of TNFRSF1B protein] (PMID 17666914)
- the compound inhibits the reaction [TNF protein results in increased expression of TRAF1 mRNA] (PMID 16219905)
- the compound inhibits the reaction [TNF protein results in increased expression of VEGFA mRNA] (PMID 16219905)
- the compound inhibits the reaction [TNF protein results in increased expression of XIAP mRNA] (PMID 16219905)
- the compound inhibits the reaction [Oxygen deficiency results in increased expression of TNFRSF10A mRNA] (PMID 23452621)
- TNFSF10 protein promotes the reaction [the compound results in increased expression of TNFRSF10A protein] (PMID 18226269)
- [Arsenic Trioxide co-treated with the compound] results in increased expression of TNFRSF10B protein (PMID 27430728)
- the compound inhibits the reaction [Oxygen deficiency results in increased expression of TNFRSF10B mRNA] (PMID 23452621)
- TNFRSF10B protein results in increased susceptibility to the compound (PMID 16613838)
- TNFSF10 protein promotes the reaction [the compound results in increased expression of TNFRSF10B protein] (PMID 18226269)
- [Arsenic Trioxide co-treated with the compound] results in increased expression of TNFRSF10C protein (PMID 27430728)
- [Arsenic Trioxide co-treated with the compound] results in increased expression of TNFRSF10D protein (PMID 27430728)
- the compound inhibits the reaction [Oxygen deficiency results in increased expression of TNFRSF1A mRNA] (PMID 23452621)
- [Arsenic Trioxide co-treated with the compound] results in increased expression of TNFRSF21 protein (PMID 27430728)
- the compound inhibits the reaction [Oxygen deficiency results in increased expression of TNFSF10 mRNA] (PMID 23452621)
- TNFSF10 protein promotes the reaction [the compound results in decreased expression of VEGFA protein] (PMID 18226269)
- the compound inhibits the reaction [Oxygen deficiency results in increased expression of TNFSF14 mRNA] (PMID 23452621)
- [the compound co-treated with Azacitidine] results in decreased expression of TOP2A mRNA (PMID 18348204)
- [sulfinosine co-treated with the compound] results in decreased expression of TOP2A mRNA (PMID 18414057)
- the compound inhibits the reaction [Arsenic results in decreased expression of TOP2B mRNA] (PMID 21332098)
- the compound inhibits the reaction [Arsenic results in decreased expression of TOP2B protein] (PMID 21332098)
- [Arsenic Trioxide co-treated with the compound] results in increased expression of TP53 protein (PMID 27430728)
- [the compound co-treated with Arsenic Trioxide] results in increased expression of TP53 protein (PMID 36352148)
- [the compound co-treated with Metribolone] results in increased phosphorylation of TP53 protein (PMID 21134073)
- the compound inhibits the reaction [Benzo(a)pyrene results in increased phosphorylation of and results in increased activity of TP53 protein] (PMID 24664296)
- the compound inhibits the reaction [bisphenol A results in decreased expression of TP53 protein] (PMID 23222814)
- the compound inhibits the reaction [bisphenol A results in increased expression of TP53 protein] (PMID 24831732)
- dorsomorphin inhibits the reaction [the compound results in increased phosphorylation of TP53 protein] (PMID 19020741)
- [piperine co-treated with the compound] results in decreased expression of TP53 protein (PMID 30935902)
- SB 203580 inhibits the reaction [the compound results in increased phosphorylation of TP53 protein] (PMID 19020741)
- [Vitamin E co-treated with the compound] results in decreased expression of TP53 protein (PMID 30935902)
- [the compound binds to and results in increased activity of VDR protein] which results in increased expression of TRPV6 mRNA (PMID 20153625)
- [the compound results in decreased expression of TYMP protein] which results in increased susceptibility to Cisplatin (PMID 21493726)
- the compound affects the reaction [Acetylcysteine results in increased expression of UBA7 protein] (PMID 25649257)
- the compound inhibits the reaction [tert-Butylhydroperoxide results in decreased expression of UBA7 protein] (PMID 25649257)
- UGT1A1 protein results in increased glucuronidation of the compound (PMID 14557274)
- UGT1A10 protein results in increased glucuronidation of the compound (PMID 14557274)
- UGT1A7 protein results in increased glucuronidation of the compound (PMID 14557274)
- UGT1A8 protein results in increased glucuronidation of the compound (PMID 14557274)
- UGT1A9 protein results in increased glucuronidation of the compound (PMID 14557274)
- the compound inhibits the reaction [Particulate Matter results in increased expression of VCAM1 protein] (PMID 29244817)
- the compound inhibits the reaction [titanium dioxide results in increased expression of VCAM1 protein] (PMID 29244817)
- the compound promotes the reaction [VDAC1 protein binds to VDAC1 protein] (PMID 28343033)
- the compound binds to and results in increased activity of VDR protein (PMID 20153625)
- the compound inhibits the reaction [1,25-dihydroxy-26,27-dimethylcholecalciferol binds to VDR protein] (PMID 20153625)
- [the compound analog co-treated with Sirolimus] inhibits the reaction [Oxygen deficiency results in increased expression of VEGFA protein] (PMID 20554536)
- [the compound analog co-treated with terpestacin] inhibits the reaction [Oxygen deficiency results in increased expression of VEGFA protein] (PMID 20554536)
- [the compound analog co-treated with Vorinostat] inhibits the reaction [Oxygen deficiency results in increased expression of VEGFA protein] (PMID 20554536)
- the compound analog inhibits the reaction [Oxygen deficiency results in increased expression of VEGFA protein] (PMID 20554536)
- [the compound co-treated with Bortezomib] results in decreased expression of VEGFA protein (PMID 19372569)
- the compound inhibits the reaction [Oxygen deficiency results in increased expression of and results in increased secretion of VEGFA protein] (PMID 23555722)
- the compound inhibits the reaction [Paclitaxel results in increased expression of VEGFA protein] (PMID 16243823)
- the compound results in decreased expression of and results in decreased secretion of VEGFA protein (PMID 23555722)
- the compound inhibits the reaction [Tetradecanoylphorbol Acetate results in increased expression of VIM protein] (PMID 25656647)
- benzyloxycarbonylleucyl-leucyl-leucine aldehyde inhibits the reaction [the compound results in decreased expression of WWTR1 protein] (PMID 33539684)
- the compound results in decreased expression of and affects the localization of WWTR1 protein (PMID 33539684)
- the compound results in increased phosphorylation of and results in decreased stability of WWTR1 protein (PMID 33539684)
- WWTR1 protein inhibits the reaction [the compound results in increased susceptibility to Cisplatin] (PMID 33539684)
- [Arsenic Trioxide co-treated with the compound] results in decreased expression of XIAP protein (PMID 27430728)
- Arsenic Trioxide promotes the reaction [the compound results in decreased expression of XIAP protein] (PMID 20605902)
- [the compound co-treated with Doxorubicin] affects the expression of XIAP mRNA (PMID 15911101)
- the compound inhibits the reaction [Nicotine results in increased expression of XIAP protein] (PMID 20727180)
- the compound inhibits the reaction [Paclitaxel results in increased expression of XIAP protein] (PMID 16243823)
- the compound promotes the reaction [lonidamine results in decreased expression of XIAP protein] (PMID 20605902)
- lonidamine promotes the reaction [the compound results in decreased expression of XIAP protein] (PMID 20605902)
- the compound inhibits the reaction [Arsenic results in decreased expression of XRCC1 mRNA] (PMID 21332098)
- the compound inhibits the reaction [Arsenic results in decreased expression of XRCC1 protein] (PMID 21332098)
- the compound inhibits the reaction [Arsenic results in decreased expression of XRCC4 mRNA] (PMID 21332098)
- the compound inhibits the reaction [Arsenic results in decreased expression of XRCC4 protein] (PMID 21332098)

Effects on cell and tissue processes:
- the compound inhibits the reaction [VEGFA protein results in increased 3',5'-cyclic-AMP phosphodiesterase activity], in Human Umbilical Vein Endothelial Cells (PMID 25230992)
- the compound inhibits the reaction [bisphenol A results in decreased activation of protein kinase B activity], in Hepatocytes, Cell Line (PMID 29793316)
- the compound inhibits the reaction [bromopyruvate results in increased activation of protein kinase B activity], in HL-60 Cells (PMID 24307199)
- the compound results in decreased activation of protein kinase B activity, in Skin, Melanocytes, Cell Line, Tumor (PMID 34994998)
- the compound results in increased aerobic electron transport chain, in Neural Stem Cells, Cell Line, Tumor (PMID 27003823)
- the compound promotes the reaction [Paraquat results in increased aerobic respiration], in Neural Stem Cells, Cell Line, Tumor (PMID 27003823)
- the compound results in decreased alcohol dehydrogenase (NAD+) activity, in A549 Cells (PMID 33539684)
- the compound results in decreased alcohol dehydrogenase (NAD+) activity, in Lung, Cell Line, Tumor (PMID 33539684)
- WWTR1 protein inhibits the reaction [the compound results in decreased alcohol dehydrogenase (NAD+) activity], in A549 Cells (PMID 33539684)
- WWTR1 protein inhibits the reaction [the compound results in decreased alcohol dehydrogenase (NAD+) activity], in Lung, Cell Line, Tumor (PMID 33539684)
- the compound inhibits the reaction [Vehicle Emissions results in decreased amino acid import], in HEK293 Cells (PMID 24113306)
- the compound inhibits the reaction [VEGFA protein results in increased angiogenesis], in Human Umbilical Vein Endothelial Cells (PMID 25447407)
- the compound inhibits the reaction [quinocetone results in decreased antioxidant activity], in Hepatocytes (PMID 25996037)
- the compound inhibits the reaction [[quinocetone results in decreased antioxidant activity] which results in decreased abundance of Glutathione], in Hepatocytes (PMID 25996037)
- the compound results in increased apoptotic DNA fragmentation, in Uterus, Muscle, Smooth, Cell Line, Tumor (PMID 21450334)
- Arsenic Trioxide promotes the reaction [the compound results in increased apoptotic process], in B-Lymphocytes, Cell Line, Tumor (PMID 34675983)
- bicalutamide promotes the reaction [the compound promotes the reaction [Quercetin results in increased apoptotic process]], in Pancreas, Cell Line, Tumor (PMID 27132804)
- bicalutamide promotes the reaction [Quercetin promotes the reaction [the compound results in increased apoptotic process]], in Pancreas, Cell Line, Tumor (PMID 27132804)
- Bortezomib promotes the reaction [the compound results in increased apoptotic process], in Plasma Cells, Cell Line, Tumor (PMID 19383353)
- Capsaicin inhibits the reaction [the compound results in increased apoptotic process], in HL-60 Cells (PMID 15465643)
- the compound affects apoptotic process, in Retinal Pigment Epithelium, Cells, Cultured (PMID 23555722)
- [the compound analog results in decreased expression of ERBB2 protein] which results in increased apoptotic process, in Ovary, Cell Line, Tumor (PMID 25866362)
- the compound analog results in increased apoptotic process, in Ovary, Cell Line, Tumor (PMID 25866362)
- [the compound co-treated with Arsenic Trioxide] results in increased apoptotic process, in Bone Marrow, Macrophages, Cell Line, Tumor (PMID 36352148)
- [the compound co-treated with Arsenic Trioxide] results in increased apoptotic process, in PC-3 Cells (PMID 35487055)
- [the compound co-treated with Sirolimus] results in increased apoptotic process, in B-Lymphocytes, Tumor Cells, Cultured (PMID 19373661)
- [the compound co-treated with TNF protein] results in increased apoptotic process, in Prostate, Cell Line, Tumor (PMID 18384530)
- the compound inhibits the reaction [Malathion results in increased apoptotic process], in Cells, Cultured, Leukocytes, Mononuclear (PMID 19607909)
- the compound inhibits the reaction [Paraquat results in increased apoptotic process], in Neurons, Cell Line, Tumor (PMID 27793699)
- the compound inhibits the reaction [Phosphamidon results in increased apoptotic process], in Leukocytes, Mononuclear (PMID 20979154)
- the compound inhibits the reaction [quinocetone results in increased apoptotic process], in Hepatocytes, Cell Line, Transformed (PMID 27375190)
- the compound inhibits the reaction [sodium arsenite results in increased apoptotic process], in Keratinocytes, Cell Line, Transformed (PMID 23710286)
- the compound inhibits the reaction [Tretinoin results in increased apoptotic process], in Retina, Cell Line, Tumor (PMID 12795836)
- the compound promotes the reaction [Arsenic Trioxide results in increased apoptotic process], in B-Lymphocytes, Cell Line, Tumor (PMID 34675983)
- the compound promotes the reaction [Quercetin results in increased apoptotic process], in Pancreas, Cell Line, Tumor (PMID 27132804)
- the compound results in increased apoptotic process, in HT29 Cells (PMID 8844727)
- the compound results in increased apoptotic process, in HEK293 Cells (PMID 8844727)
- the compound results in increased apoptotic process, in Liver, Hepatocytes, Cell Line, Tumor (PMID 8844727)
- the compound results in increased apoptotic process, in Uterus, Muscle, Smooth, Cell Line, Tumor (PMID 21450334)
- the compound results in increased apoptotic process, in Plasma Cells, Cell Line, Tumor (PMID 19383353)
- the compound results in increased apoptotic process, in HL-60 Cells (PMID 15465643)
- the compound results in increased apoptotic process, in Brain, Cell Line, Tumor (PMID 18946510)
- the compound results in increased apoptotic process, in Pancreas, Cell Line, Tumor (PMID 27132804)
- the compound results in increased apoptotic process, in Kidney, Cell Line, Tumor (PMID 33582110)
- the compound results in increased apoptotic process, in Esophagus, Cell Line, Tumor (PMID 37471645)
- the compound results in increased apoptotic process, in Bone Marrow, Macrophages, Cell Line, Tumor (PMID 36352148)
- the compound results in increased apoptotic process, in B-Lymphocytes, Cell Line, Tumor (PMID 34675983)
- the compound results in increased apoptotic process, in PC-3 Cells (PMID 38348716)
- the compound results in increased apoptotic process, in Prostate, Cell Line, Tumor (PMID 38348716)
- Dihydrotestosterone inhibits the reaction [the compound promotes the reaction [Quercetin results in increased apoptotic process]], in Pancreas, Cell Line, Tumor (PMID 27132804)
- Dihydrotestosterone inhibits the reaction [Quercetin promotes the reaction [the compound results in increased apoptotic process]], in Pancreas, Cell Line, Tumor (PMID 27132804)
- MIR532 affects the reaction [the compound results in increased apoptotic process], in Esophagus, Cell Line, Tumor (PMID 37471645)
- NRIP1 mRNA alternative form inhibits the reaction [the compound results in increased apoptotic process], in Esophagus, Cell Line, Tumor (PMID 37471645)
- Quercetin promotes the reaction [the compound results in increased apoptotic process], in Pancreas, Cell Line, Tumor (PMID 27132804)
- the compound metabolite affects ATP biosynthetic process, in HCT116 Cells (PMID 35435491)
- the compound results in decreased ATP biosynthetic process, in Breast, Cell Line, Tumor (PMID 18946510)
- the compound results in decreased ATP biosynthetic process, in Brain, Cell Line, Tumor (PMID 18946510)
- 3-methyladenine inhibits the reaction [[the compound affects regulation of autophagosome maturation] which results in increased autolysosome], in Thyroid Gland, Cell Line, Tumor (PMID 34634291)
- bafilomycin A1 inhibits the reaction [the compound promotes the reaction [[sodium arsenite results in increased autophagosome-lysosome fusion] which results in increased autolysosome]], in Bronchi, Epithelial Cells, Cell Line, Transformed (PMID 34758851)
- [the compound affects regulation of autophagosome maturation] which results in increased autolysosome, in Thyroid Gland, Cell Line, Tumor (PMID 34634291)
- the compound promotes the reaction [[sodium arsenite results in increased autophagosome-lysosome fusion] which results in increased autolysosome], in Bronchi, Epithelial Cells, Cell Line, Transformed (PMID 34758851)
- NFE2L2 protein affects the reaction [the compound promotes the reaction [[sodium arsenite results in increased autophagosome-lysosome fusion] which results in increased autolysosome]], in Bronchi, Epithelial Cells, Cell Line, Transformed (PMID 34758851)
- the compound promotes the reaction [sodium arsenite results in increased autophagy], in Bronchi, Epithelial Cells, Cell Line, Transformed (PMID 34758851)
- the compound results in increased autophagy, in Thyroid Gland, Tumor Cells, Cultured (PMID 34634291)
- the compound results in increased autophagy, in Thyroid Gland, Cell Line, Tumor (PMID 34634291)
- NFE2L2 protein affects the reaction [the compound promotes the reaction [sodium arsenite results in increased autophagy]], in Bronchi, Epithelial Cells, Cell Line, Transformed (PMID 34758851)
- the compound results in increased calcium-mediated signaling, in Retinal Pigment Epithelium, Cells, Cultured (PMID 23555722)
- the compound results in increased cAMP biosynthetic process, in Human Umbilical Vein Endothelial Cells (PMID 25230992)
- the compound analog inhibits the reaction [ABCC5 protein results in increased carbohydrate export], in Fibroblasts, Cells, Cultured (PMID 23978416)
- the compound analog inhibits the reaction [ABCC5 protein results in increased carbohydrate export], in Breast, Epithelial Cells, Tumor Cells, Cultured (PMID 23978416)
- the compound analog inhibits the reaction [CFTR protein results in increased carbohydrate export], in Breast, Epithelial Cells, Tumor Cells, Cultured (PMID 23978416)
- the compound inhibits the reaction [ABCC5 protein results in increased carbohydrate export], in Fibroblasts, Cells, Cultured (PMID 23978416)
- the compound inhibits the reaction [Particulate Matter results in increased cell-cell adhesion via plasma-membrane adhesion molecules], in Human Umbilical Vein Endothelial Cells, U937 Cells (PMID 29244817)
- the compound inhibits the reaction [titanium dioxide results in increased cell-cell adhesion via plasma-membrane adhesion molecules], in Human Umbilical Vein Endothelial Cells, U937 Cells (PMID 29244817)
- the compound results in decreased cell chemotaxis, in Esophagus, Cell Line, Tumor (PMID 37471645)
- the compound results in decreased cell chemotaxis, in PC-3 Cells (PMID 38348716)
- the compound results in decreased cell chemotaxis, in Prostate, Cell Line, Tumor (PMID 38348716)
- MIR532 affects the reaction [the compound results in decreased cell chemotaxis], in Esophagus, Cell Line, Tumor (PMID 37471645)
- NRIP1 mRNA alternative form inhibits the reaction [the compound results in decreased cell chemotaxis], in Esophagus, Cell Line, Tumor (PMID 37471645)
- the compound affects cell cycle, in HL-60 Cells (PMID 9112257)
- the compound promotes the reaction [Tretinoin affects cell cycle], in HL-60 Cells (PMID 9112257)
- Tretinoin promotes the reaction [the compound affects cell cycle], in HL-60 Cells (PMID 9112257)
- Copper promotes the reaction [the compound results in increased cell death], in Cell Line, Tumor (PMID 20944094)
- the compound affects cell death, in Hep G2 Cells (PMID 27041069)
- the compound affects cell death, in Liver, Cell Line, Tumor (PMID 27041069)
- the compound analog results in increased cell death, in Hep G2 Cells (PMID 26409325)
- the compound inhibits the reaction [Benzo(a)pyrene results in increased cell death], in Lung, Epithelial Cells, Cell Line (PMID 24664296)
- the compound inhibits the reaction [Cisplatin promotes the reaction [Vehicle Emissions results in increased cell death]], in HEK293 Cells (PMID 24113306)
- the compound inhibits the reaction [Cisplatin results in increased cell death], in HEK293 Cells (PMID 24113306)
- the compound inhibits the reaction [quinocetone results in increased cell death], in Hepatocytes, Cell Line, Transformed (PMID 27375190)
- the compound inhibits the reaction [Vehicle Emissions promotes the reaction [Cisplatin results in increased cell death]], in HEK293 Cells (PMID 24113306)
- the compound inhibits the reaction [Vehicle Emissions results in increased cell death], in HEK293 Cells (PMID 24113306)
- the compound promotes the reaction [Paraquat results in increased cell death], in Neurons, Cell Line, Tumor (PMID 19526292)
- the compound results in decreased cell death, in Neurons, Cell Line, Tumor (PMID 19526292)
- the compound results in increased cell death, in Retinal Pigment Epithelium, Cells, Cultured (PMID 23555722)
- the compound results in increased cell death, in Cell Line, Tumor (PMID 20944094)
- the compound results in increased cell death, in Bronchi, Epithelial Cells, Cell Line, Transformed (PMID 25649257)
- the compound results in increased cell death, in Prostate, Cell Line, Tumor (PMID 18946510)
- zinc protoporphyrin inhibits the reaction [the compound inhibits the reaction [quinocetone results in increased cell death]], in Hepatocytes, Cell Line, Transformed (PMID 27375190)
- Calcitriol promotes the reaction [the compound results in increased cell differentiation], in HL-60 Cells, Monocytes (PMID 9112257)
- the compound results in increased cell differentiation, in HL-60 Cells (PMID 9112257)
- Tretinoin promotes the reaction [the compound results in increased cell differentiation], in HL-60 Cells, Granulocytes (PMID 9112257)
- the compound affects the reaction [Paraquat results in decreased cell growth], in Neurons, Cell Line, Tumor (PMID 27793699)
- the compound inhibits the reaction [nickel chloride results in increased cell migration], in A549 Cells (PMID 30016632)
- the compound inhibits the reaction [nickel chloride results in increased cell migration], in Lung, Cell Line, Tumor (PMID 30016632)

Compound: Curcumin (MeSH D003474)
